# ppk18

Organism: Schizosaccharomyces pombe
Source: Gene Ontology annotations (PomBase)

Targets (1):
- igo1 (SPAC10F6.16), serine/threonine protein phosphatase inhibitor Igo1: target of protein serine/threonine kinase activity, direct assay, during or as part of positive regulation of G2/M transition of mitotic cell cycle involved in cellular response to nitrogen starvation, PMID 26776736

Regulator gene: SPAPB18E9.02c, serine/threonine protein kinase Ppk18
